Organism: Homo sapiens
Source: CORUM
Cell line: HEK293 cells
Purification: two hybrid; coimmunoprecipitation; far western blotting; pull down
Reference: PMID 14767476

Subunits (3):
- KAT2B (lysine acetyltransferase 2B): Histone acetyltransferase KAT2B
- TACC2 (transforming acidic coiled-coil containing protein 2): Transforming acidic coiled-coil-containing protein 2
- TACC3 (transforming acidic coiled-coil containing protein 3): Transforming acidic coiled-coil-containing protein 3

Complex: Chromatin remodeling complex (KAT2B, TACC2, TACC3)
Synonyms: Chromatin remodeling complex (TACC2, TACC3, PCAF)
Functions: DNA topological change
